Organism: Homo sapiens

Complexes listed under this subunit:
- [this subunit] x4 [PDB; PDB:2wbb, PDB:5pzy, PDB:7wvb, PDB:5q02, PDB:7cvn, PDB:3kc1, PDB:7c9q, PDB:5q05]

Subunit: FBP1